MICOS10
Organism: Homo sapiens
Identifier: Q5TGZ0
Protein name: MICOS complex subunit MIC10

Regulation collected from pathway and interaction resources:
ESR2 (Estrogen receptor beta) regulates transcription of MICOS10 [HOCOMOCO, JASPAR, PAZAR, ReMap, DoRothEA confidence C; PMID 21235772]
ETS1 (Protein C-ets-1) regulates transcription of MICOS10 [HOCOMOCO, PAZAR, DoRothEA confidence C; PMID 20019798]
FOXP3 (Forkhead box protein P3) regulates transcription of MICOS10 [HTRIdb; PMID 20554955]
SMARCA4 (SWI/SNF-related matrix-associated actin-dependent regulator of chromatin subfamily A member 4) regulates transcription of MICOS10 [PAZAR; PMID 19505939]

Intercellular roles and location: intracellular, transmembrane